A KEGG ortholog group

The ortholog described above: Prasinovirus head maturation protease
KEGG ortholog K27822
